limonin-D-ring-lactonase
EC 3.1.1.36
Class: Hydrolases > Acting on ester bonds > Carboxylic-ester hydrolases
Systematic name: limonoate-D-ring-lactone lactonohydrolase
Also called: limonin-D-ring-lactone hydrolase; limonin lactone hydrolase

## Reaction
limonoate D-ring-lactone + H2O = limonoate

## Reactions in KEGG
Limonin + H2O <=> Limonoate A-ring-lactone (R08462)
Limonoate D-ring-lactone + H2O <=> Limonoate (R03624)

## Substrates
limonoate D-ring-lactone; H2O

## Products
limonoate

## Comment
Limonoate is a triterpenoid.

## History
EC 3.1.1.36 created 1972

## References
Maier VP et al. Limonin D-ring-lactone hydrolase. A new enzyme from Citrus seeds. Phytochemistry 8:405-407 (1969)
